# Eletriptan
KEGG drug group DG00840

Class
Analgesic
DG01484  5-HT1B-receptor agonist
DG01485  5-HT1D-receptor agonist
DG01518  5-HT1B/1D-receptor agonist
DG01943  Triptan
Metabolizing enzyme substrate
DG01633  CYP3A/CYP3A4 substrate
DG02913  CYP3A4 substrate

Members
D07887  Eletriptan (INN)
D01973  Eletriptan hydrobromide (JAN/USAN)  <JP/US>
D11617  Eletriptan hydrobromide monohydrate

Comment
ATC code: N02CC06
